Organism: Mycobacterium abscessus ATCC 19977
Source: RegPrecise 3
Regulator type: RNA regulatory element
Size: 4 genes in 2 operons
Method: comparative genomics reconstruction; positions are relative to the first gene's start codon

Regulated operons:
Operon MAB_0512
  Element: GTCATGAGAACCAGC... at -144 (score 103.2)
  MAB_0512: Probable aminotransferase/cysteine desulfurase
Operon metY-metX-MAB_3689
  Element: GTCATGAGTACCAGC... at -319 (score 88.7)
  metY (MAB_3687): O-acetylhomoserine sulfhydrylase (EC 2.5.1.49) / O-succinylhomoserine sulfhydrylase (EC 2.5.1.48)
  metX (MAB_3688): Homoserine O-acetyltransferase (EC 2.3.1.31)
  MAB_3689: Methyltransferase (EC 2.1.1.-)

Regulon: SAM-IV regulon
Biological process: Sulfur metabolism
Effector: S-adenosylmethionine
Regulator family: RF00634
Regulog: SAM-IV - Mycobacteriaceae
